Reaction: adenosine 5'-phosphosulfate + H2O = 2 H(+) + sulfate + AMP
Mass and charge balanced.
Compounds:
- adenosine 5'-phosphosulfate (MNXM1103086; chebi:58243), C10H12N5O10PS, charge -2, SMILES NC1=NC=NC2=C1N=CN2[C@@H]1O[C@H](COP(=O)([O-])OS(=O)(=O)[O-])[C@@H](O)[C@H]1O
- H2O (WATER; mnx:WATER), H2O, charge 0, SMILES [H]O[H]
- H(+) (MNXM1; mnx:PROTON), H, charge 1, SMILES [H+]
- sulfate (MNXM58; chebi:16189), O4S, charge -2, SMILES O=S(=O)([O-])[O-]
- AMP (MNXM728294; chebi:456215), C10H12N5O7P, charge -2, SMILES NC1=NC=NC2=C1N=CN2[C@@H]1O[C@H](COP(=O)([O-])[O-])[C@@H](O)[C@H]1O

The same reaction in each source database:
- KEGG: Adenylyl sulfate + H2O <=> AMP + Sulfate
- MetaCyc: adenosine 5'-phosphosulfate + H2O => 2 H+ + sulfate + AMP
- Rhea: adenosine 5'-phosphosulfate + H2O = sulfate + AMP + 2 H(+)
- SABIO-RK: H2O + Adenylylsulfate = AMP + Sulfate
- ModelSEED: H2O + APS = AMP + Sulfate + 2 H+

Names: adenylylsulfate sulfohydrolase; Adenylylsulfate sulfohydrolase; Adenylylsulfatase; R00531; adenosine 5-phosphosulfate sulfohydrolase; adenylyl-sulfate sulfohydrolase; ADENYLYLSULFATASE-RXN.x; rxn155_m; adenylylsulfatase
EC numbers: 3.6.2.1 (adenylylsulfatase)
Source identifiers: KEGG R00531, MetaCyc ADENYLYLSULFATASE-RXN, Rhea 17041, SABIO-RK 949, ModelSEED rxn00381, ModelSEED rxn19073, ModelSEED rxn32985
MetaNetX MNXR106564
